# Neuronal nicotinic acetylcholine receptor complex, alpha3-beta2
Organism: Mus musculus
Complex Portal accession: CPX-189
Also called: neuronal nicotinic acetylcholine-gated receptor-channel complex; neuronal nicotinic acetylcholine-gated ion channel complex; neuronal nicotinic acetylcholine-gated cation channel complex; neuronal nicotinic cholinergic receptor complex; neuronal acetylcholine receptor; alpha3-beta2; neuronal nicotinic acetylcholine-gated receptor complex; ionotropic acetylcholine receptor complex
Assembly: Heteropentamer

A ligand-gated ion channel receptor complex that is sensitive to endogenous achetylcholine and exogenous nicotinic agents. Ligand binding causes a conformational change of the receptor resulting in the formation of a pore that is permeable to Na+ and/or Ca2+ (inward) and K+ (outward) thereby depolarising the neuron. Mediates fast, short-lived synaptic transmission of neurotransmitters. Mainly found in autonomic ganglia. Upregulated by pro-inflammatory cytokines, like TNF-alpha.

Properties: Pentamer with probable stoichiometry of 2:3 or 3:2. The alpha subunit always supplies the ‘plus’-side of the ligand binding interface and determines ligand affinity whilst any subunit can supply the ‘minus’-binding side which determines ligand selectivity. At least two ligand binding sides are present. Each subunit has four transmembrane domains and the transmembrane domains 2 line the channel influencing channel conductance and ion selectivity. Signal sequences guide cotranslational assembly in the ER membrane. Palmitoylation of cysteine residues during assembly influence cell-specific expression on the plasma membrane. N-linked, NH2-terminal glycosylation is required for insertion into the plasma membrane. Phosphorylation of the cytoplasmic loop regulates assembly, expression and function. MW ~290 kD for pentamer.

Gene Ontology: acetylcholine binding (GO:0042166); acetylcholine-gated cation channel activity (GO:0022848); membrane depolarization (GO:0051899); nicotinic acetylcholine-gated receptor-channel complex (GO:0005892)

Components:
1. Chrna3 processed chain (Neuronal acetylcholine receptor subunit alpha-3, UniProt Q8R4G9-PRO_0000000347)
2. Chrnb2 processed chain (Neuronal acetylcholine receptor subunit beta-2, UniProt Q9ERK7-PRO_0000000380)

Ligands: acetylcholine (CHEBI:15355); nicotine (CHEBI:18723)
Evidence: biological system reconstruction evidence based on homology evidence used in manual assertion (ECO:0005610)
References: PMID 19126755, PMID 10353988, PMID 19481063, PMID 8663494, PMID 11044728, PMID 25460185